CADM4
Organism: Homo sapiens
Identifier: Q8NFZ8
Protein name: Cell adhesion molecule 4

Regulation collected from pathway and interaction resources:
- CADM3 (Cell adhesion molecule 3) acts on CADM4 [CellChatDB, CellPhoneDB, ICELLNET, Wojtowicz2020; PMID 33397712, 33889941]
- PRRG4 (Transmembrane gamma-carboxyglutamic acid protein 4) acts on CADM4 [Cellinker; PMID 32589946]

Intercellular roles and location: adhesion, cell adhesion, cell surface, cell surface ligand, extracellular, intracellular, plasma membrane, plasma membrane transmembrane, receptor, transmembrane, transmembrane predicted